Reaction: Rhodomycin D <-> 10-Carboxy-13-deoxycarminomycin (SABIO-RK)
Pathways: Biosynthesis of secondary metabolites; Biosynthesis of type II polyketide products
KEGG Reaction: R06685